Relations of Homo sapiens RPLP2 in Comparative Toxicogenomics Database, through Pathway Commons
Gene-to-gene relations here were derived automatically, often by joining two papers through a shared chemical. They need not mean that one gene acts on the other.

RPLP2 has its expression controlled by FGF2 [PMID 37664457]; INS [PMID 28628672].
RPLP2 has its state changed by AQP7 [PMID 11972053, 32406909]; AQP9 [PMID 11972053, 19341753, 32406909]; AS3MT [PMID 28537708, 32406909]; CTSL [PMID 23968587, 32406909]; GSTO1 [PMID 16930657, 32406909]; OGA; PNP [PMID 12928150, 19248796, 32406909]; SLCO1B1 [PMID 16479312, 32406909].
RPLP2 is affected by 17beta-estradiol [PMID 23019147, 32145629]; 2,4-dibromophenyl 2,4,6-tribromophenyl ether [PMID 31675489]; 3-isobutyl-1-methyl-7H-xanthine [PMID 28628672]; 4,4'-sulfonyldiphenol [PMID 28628672]; Bisphenol B [PMID 34186270]; CD437 [PMID 12958071]; Lactic Acid [PMID 30851411]; arsenite(3-) [PMID 32406909]; atrazine [PMID 25275270]; benzo[a]pyrene [PMID 27901495]; benzo[a]pyrene diol epoxide I [PMID 19150397, 20018196]; bisphenol A [PMID 30903817, 32145629, 37567409]; bisphenol F [PMID 28628672]; caffeine [PMID 35688186]; calcitriol [PMID 16002434]; chloropicrin [PMID 26352163]; coumarin [PMID 35688186]; crocidolite asbestos [PMID 29553831]; cyclosporin A [PMID 20106945]; dexamethasone [PMID 28628672]; disodium selenite [PMID 18175754]; diuron [PMID 35967413]; doxorubicin [PMID 29385562]; enzyme inhibitor [PMID 23301498]; ethanol [PMID 31059573].
RPLP2 is affected by glycidyl methacrylate [PMID 36641056]; indometacin [PMID 28628672]; ivermectin [PMID 32959892]; phenethyl isothiocyanate; ribonucleotide; sodium arsenite [PMID 30528433]; titanium dioxide [PMID 30910687]; ursodeoxycholic acid [PMID 18422935]; valproic acid [PMID 29154799].
RPLP2 is in a complex with G3BP1.